pirarubicin
Mus musculus, Comparative Toxicogenomics Database, MeSH C027260

Pirarubicin results in increased expression of protein:
- Bax, Calm1, Camk2d, Grin2d (PMID 37471631)

Pirarubicin results in decreased expression of protein:
- Atp2a2, Bcl2, Slc8a1 (PMID 37471631)

Pirarubicin results in increased cleavage of protein:
- Casp3 (PMID 37471631)

Pirarubicin results in increased expression of mRNA:
- Miat (PMID 37471631)

Pirarubicin results in decreased expression of mRNA:
- Mir129-1 (PMID 37471631)

Interactions in context:
- MIAT affects the reaction [pirarubicin results in decreased expression of ATP2A2 protein] (PMID 37471631)
- MIAT promotes the reaction [pirarubicin results in decreased expression of ATP2A2 protein] (PMID 37471631)
- MIR129-1 affects the reaction [MIAT affects the reaction [pirarubicin results in decreased expression of ATP2A2 protein]] (PMID 37471631)
- MIR129-1 affects the reaction [pirarubicin results in decreased expression of ATP2A2 protein] (PMID 37471631)
- MIAT affects the reaction [pirarubicin results in increased expression of BAX protein] (PMID 37471631)
- MIAT promotes the reaction [pirarubicin results in increased expression of BAX protein] (PMID 37471631)
- MIR129-1 affects the reaction [MIAT affects the reaction [pirarubicin results in increased expression of BAX protein]] (PMID 37471631)
- MIR129-1 affects the reaction [pirarubicin results in increased expression of BAX protein] (PMID 37471631)
- MIAT affects the reaction [pirarubicin results in decreased expression of BCL2 protein] (PMID 37471631)
- MIAT promotes the reaction [pirarubicin results in decreased expression of BCL2 protein] (PMID 37471631)
- MIR129-1 affects the reaction [MIAT affects the reaction [pirarubicin results in decreased expression of BCL2 protein]] (PMID 37471631)
- MIR129-1 affects the reaction [pirarubicin results in decreased expression of BCL2 protein] (PMID 37471631)
- MIAT affects the reaction [pirarubicin results in increased expression of CALM1 protein] (PMID 37471631)
- MIAT promotes the reaction [pirarubicin results in increased expression of CALM1 protein] (PMID 37471631)
- MIR129-1 affects the reaction [MIAT affects the reaction [pirarubicin results in increased expression of CALM1 protein]] (PMID 37471631)
- MIR129-1 affects the reaction [pirarubicin results in increased expression of CALM1 protein] (PMID 37471631)
- MIAT affects the reaction [pirarubicin results in increased expression of CAMK2D protein] (PMID 37471631)
- MIAT promotes the reaction [pirarubicin results in increased expression of CAMK2D protein] (PMID 37471631)
- MIR129-1 affects the reaction [MIAT affects the reaction [pirarubicin results in increased expression of CAMK2D protein]] (PMID 37471631)
- MIR129-1 affects the reaction [pirarubicin results in increased expression of CAMK2D protein] (PMID 37471631)
- MIAT affects the reaction [pirarubicin results in increased cleavage of CASP3 protein] (PMID 37471631)
- MIAT promotes the reaction [pirarubicin results in increased cleavage of CASP3 protein] (PMID 37471631)
- MIR129-1 affects the reaction [MIAT affects the reaction [pirarubicin results in increased cleavage of CASP3 protein]] (PMID 37471631)
- MIR129-1 affects the reaction [pirarubicin results in increased cleavage of CASP3 protein] (PMID 37471631)
- MIAT affects the reaction [pirarubicin results in increased expression of GRIN2D protein] (PMID 37471631)
- MIAT promotes the reaction [pirarubicin results in increased expression of GRIN2D protein] (PMID 37471631)
- MIR129-1 affects the reaction [MIAT affects the reaction [pirarubicin results in increased expression of GRIN2D protein]] (PMID 37471631)
- MIR129-1 affects the reaction [pirarubicin results in increased expression of GRIN2D protein] (PMID 37471631)
- MIAT affects the reaction [pirarubicin results in decreased expression of SLC8A1 protein] (PMID 37471631)
- MIAT promotes the reaction [pirarubicin results in decreased expression of SLC8A1 protein] (PMID 37471631)
- MIR129-1 affects the reaction [MIAT affects the reaction [pirarubicin results in decreased expression of SLC8A1 protein]] (PMID 37471631)
- MIR129-1 affects the reaction [pirarubicin results in decreased expression of SLC8A1 protein] (PMID 37471631)

Effects on cell and tissue processes:
- MIAT promotes the reaction [pirarubicin results in increased apoptotic process], in Myocytes, Cardiac, Cell Line, Transformed (PMID 37471631)
- MIR129-1 affects the reaction [MIAT promotes the reaction [pirarubicin results in increased apoptotic process]], in Myocytes, Cardiac, Cell Line, Transformed (PMID 37471631)
- pirarubicin results in increased apoptotic process, in Lymphocytes, Cell Line, Tumor (PMID 9448109)
- pirarubicin results in increased apoptotic process, in Myocytes, Cardiac, Cell Line, Transformed (PMID 37471631)
- Rifampin promotes the reaction [pirarubicin results in increased apoptotic process], in Lymphocytes, Cell Line, Tumor (PMID 9448109)
- pirarubicin results in decreased cell cycle, in Lymphocytes, Cell Line, Tumor (PMID 9448109)
- Rifampin promotes the reaction [pirarubicin results in decreased cell cycle], in Lymphocytes, Cell Line, Tumor (PMID 9448109)
- MIAT affects the reaction [[pirarubicin affects cellular calcium ion homeostasis] which results in increased abundance of Calcium], in Myocytes, Cardiac, Cell Line, Transformed, Intracellular Space (PMID 37471631)
- MIAT protein promotes the reaction [[pirarubicin affects cellular calcium ion homeostasis] which results in increased abundance of Calcium], in Myocytes, Cardiac, Cell Line, Transformed, Intracellular Space (PMID 37471631)
- MIR129-1 affects the reaction [MIAT affects the reaction [[pirarubicin affects cellular calcium ion homeostasis] which results in increased abundance of Calcium]], in Myocytes, Cardiac, Cell Line, Transformed, Intracellular Space (PMID 37471631)
- MIR129-1 affects the reaction [[pirarubicin affects cellular calcium ion homeostasis] which results in increased abundance of Calcium], in Myocytes, Cardiac, Cell Line, Transformed, Intracellular Space (PMID 37471631)
- pirarubicin affects cellular calcium ion homeostasis, in Myocytes, Cardiac, Cell Line, Transformed, Intracellular Space (PMID 37471631)
- [pirarubicin affects cellular calcium ion homeostasis] which results in increased abundance of Calcium, in Myocytes, Cardiac, Cell Line, Transformed, Intracellular Space (PMID 37471631)
- MIAT promotes the reaction [pirarubicin results in decreased cellular metabolic process], in Myocytes, Cardiac, Cell Line, Transformed (PMID 37471631)
- MIR129-1 affects the reaction [MIAT promotes the reaction [pirarubicin results in decreased cellular metabolic process]], in Myocytes, Cardiac, Cell Line, Transformed (PMID 37471631)
- pirarubicin results in decreased cellular metabolic process, in Myocytes, Cardiac, Cell Line, Transformed (PMID 37471631)
- MIAT affects the reaction [[pirarubicin results in increased detection of oxidative stress] which results in increased abundance of Reactive Oxygen Species], in Myocytes, Cardiac, Cell Line, Transformed, Intracellular Space (PMID 37471631)
- MIAT promotes the reaction [[pirarubicin results in increased detection of oxidative stress] which results in increased abundance of Reactive Oxygen Species], in Myocytes, Cardiac, Cell Line, Transformed, Intracellular Space (PMID 37471631)
- MIR129-1 affects the reaction [MIAT affects the reaction [[pirarubicin affects detection of oxidative stress] which results in increased abundance of Reactive Oxygen Species]], in Myocytes, Cardiac, Cell Line, Transformed, Intracellular Space (PMID 37471631)
- MIR129-1 affects the reaction [[pirarubicin results in increased detection of oxidative stress] which results in increased abundance of Reactive Oxygen Species], in Myocytes, Cardiac, Cell Line, Transformed, Intracellular Space (PMID 37471631)
- pirarubicin results in increased detection of oxidative stress, in Myocytes, Cardiac, Cell Line, Transformed (PMID 37471631)
- [pirarubicin results in increased detection of oxidative stress] which results in increased abundance of Reactive Oxygen Species, in Myocytes, Cardiac, Cell Line, Transformed, Intracellular Space (PMID 37471631)
- MIAT affects the reaction [[pirarubicin affects reactive oxygen species metabolic process] which results in increased abundance of Reactive Oxygen Species], in Myocytes, Cardiac, Cell Line, Transformed, Intracellular Space (PMID 37471631)
- MIAT promotes the reaction [[pirarubicin affects reactive oxygen species metabolic process] which results in increased abundance of Reactive Oxygen Species], in Myocytes, Cardiac, Cell Line, Transformed, Intracellular Space (PMID 37471631)
- MIR129-1 affects the reaction [MIAT affects the reaction [[pirarubicin affects reactive oxygen species metabolic process] which results in increased abundance of Reactive Oxygen Species]], in Myocytes, Cardiac, Cell Line, Transformed, Intracellular Space (PMID 37471631)
- MIR129-1 affects the reaction [[pirarubicin affects reactive oxygen species metabolic process] which results in increased abundance of Reactive Oxygen Species], in Myocytes, Cardiac, Cell Line, Transformed, Intracellular Space (PMID 37471631)
- pirarubicin affects reactive oxygen species metabolic process, in Myocytes, Cardiac, Cell Line, Transformed (PMID 37471631)
- [pirarubicin affects reactive oxygen species metabolic process] which results in increased abundance of Reactive Oxygen Species, in Myocytes, Cardiac, Cell Line, Transformed, Intracellular Space (PMID 37471631)
